HP1 Proteins Form Distinct Complexes and Mediate Heterochromatic Gene Silencing by Non-Overlapping Mechanisms
HP1 Proteins Form Distinct Complexes and Mediate Heterochromatic Gene Silencing by Non-Overlapping Mechanisms. Mohammad R. Motamedi, et al. Mol Cell. ;32(6):778-790. PMC2735125, F7

Swi6 promotes the stable association of nascent heterochromatic transcripts to sites of RNA synthesis by its ability to bind to H3K9me and RNA. The association of Swi6 with the nascent transcript is required for the subsequent assembly of RNAi complexes (RITS and RDRC/Dcr1) on the RNA, probably by helping to tether the RNA to chromatin. Swi6-mediated tethering may also be required for targeting of heterochromatic transcripts for degradation by the TRAMP/exosome pathway. SHREC2 binds to H3K9me via its Chp2 component, targeting the H3K14 deacetylase Clr3 and CHD ATPase Mit1 to heterochromatin, which are required for limiting Pol II access to heterochromatin.

Possible Homo sapiens genes, matched automatically to the figure's text: AGO1, CHP1, CHP2, CIRSR
